Text mining of the figure suggests these Homo sapiens genes: FURIN, ADAM10, BAD, BID, MCL1, BCL2A1, PTMS

Caption: Overview of the Notch signaling pathway with Notch and Bcl-2 therapeutic targets in T-ALL. The Figure depicts the major sites of Notch receptor trafficking as therapeutic sites to contrast Notch signaling by affecting generation and exposition of a furin-cleaved heterodimer of Notch receptor on the cell-surface. Upon ligand binding, the HD domain of the extracellular Notch is exposed to ADAM metalloproteases cleavage. A sequential cleavage by the γ-secretase complex at the transmembrane region releases the Notch intracellular domain (NICD). It translocates to the nucleus, binds the transcription factor CSL, recruits p300, Co-A, and Maml, and activates target genes. To shut down the signaling, FBXW7-dependent ubiquitination and proteasomal degradation of the receptor will occur. Notch targeting can be performed at different levels: (1) by inhibiting receptor proteolytic cleavage by γ-secretase inhibitors; (2) by blocking ligand-receptor interaction with monoclonal antibodies; (3) by interfering with Notch receptor maturation and trafficking with SERCA inhibitors; (4) by targeting post-translational modification (PTM) to affect receptor functionality; (5) by epigenetic mechanisms to contrast Notch expression. Interactions between initiator BH3 domains (BAD and NOXA) and guardians (Bcl-2, Bcl-xL, Bcl-W, Mcl1, Bcl2A1) and sensitizer BH3-only proteins (BIM, PUMA, BID). The overexpression of guardian proteins enables cancer cells to evade apoptosis. This led to the development of BH3 mimetics that displace guardian-bound executioners (BAX, BAK) or initiators and promote apoptosis [25]. GSI treatment in combination with BH3 mimetics has been already described in the text. A hypothetical new combined strategy may imply SERCA inhibitors as a double hit to tackle T-ALL. Created in Biorender.com
Paper: Notch Inhibitors and BH3 Mimetics in T-Cell Acute Lymphoblastic Leukemia. Ilaria Sergio, et al. Int J Mol Sci. 2024 Dec;25(23). PMC11641392, F2
Pathway figure: Notch signaling pathway with Notch and Bcl-2 therapeutic targets in T-ALL
